Regulator: CRKL (CRK like proto-oncogene, adaptor protein)
Species: Homo sapiens
Database: CollecTRI2
Regulator class: candidate transcription cofactor
Content: signed links from curated resources and from text mining of abstracts (ExTRI2); counts in brackets are statements of an increase or a decrease

Activated targets (44):
- AKT1 (AKT serine/threonine kinase 1): ExTRI2 (5 up, 1 down); PMID 33523562, 25476480, 34114685, 19074029, 25307974, 12589802, 11965537
- ARHGEF2 (Rho/Rac guanine nucleotide exchange factor 2): ExTRI2; PMID 32873726
- BCL2L11 (BCL2 like 11): ExTRI2; PMID 31115499
- BID (BH3 interacting domain death agonist): ExTRI2; PMID 31115499
- CCNA2 (cyclin A2): ExTRI2; PMID 25318601
- CCNB1 (cyclin B1): ExTRI2; PMID 22753141
- CCND1 (cyclin D1): ExTRI2 (5 up, 0 down); PMID 28123521, 25318601, 24375195, 23686806, 22753141
- CDC42 (cell division cycle 42): ExTRI2; PMID 12665586
- CDH2 (cadherin 2): ExTRI2 (2 up, 0 down); PMID 26044596, 25636509
- CDT1 (chromatin licensing and DNA replication factor 1): ExTRI2; PMID 33768715
- CRK (CRK proto-oncogene, adaptor protein): ExTRI2 (2 up, 0 down); PMID 33561443, 27807028
- DOCK1 (dedicator of cytokinesis 1): ExTRI2; PMID 19004829, 21319228
- DOCK5 (dedicator of cytokinesis 5): ExTRI2; PMID 19004829
- ELK1 (ETS transcription factor ELK1): ExTRI2 (4 up, 0 down); PMID 10514505
- EPHB2 (EPH receptor B2): ExTRI2; PMID 16399079
- ESR1 (estrogen receptor 1): ExTRI2; PMID 21700719
- ETV6 (ETS variant transcription factor 6): ExTRI2; PMID 32326970
- FOS (Fos proto-oncogene, AP-1 transcription factor subunit): ExTRI2 (5 up, 0 down); PMID 10514505, 26875746, 27807028, 11830491
- GCKR (glucokinase regulator): ExTRI2 (3 up, 0 down); PMID 10648385
- GRB2 (growth factor receptor bound protein 2): ExTRI2; PMID 9199202
- HK2 (hexokinase 2): ExTRI2; PMID 33523562
- ITGA5 (integrin subunit alpha 5): ExTRI2; PMID 10339478
- ITGAL (integrin subunit alpha L): ExTRI2; PMID 12697763
- ITGB1 (integrin subunit beta 1): ExTRI2; PMID 10608804
- KLK3 (kallikrein related peptidase 3): ExTRI2; PMID 20688158
- MAP2K4 (mitogen-activated protein kinase kinase 4): ExTRI2; PMID 9891069
- MAP4K1 (mitogen-activated protein kinase kinase kinase kinase 1): ExTRI2; PMID 9891069
- MAPK1 (mitogen-activated protein kinase 1): ExTRI2 (5 up, 0 down); PMID 25636509, 24664993, 10514505, 25307974
- MAPK9 (mitogen-activated protein kinase 9): ExTRI2; PMID 10648385
- MCL1 (MCL1 apoptosis regulator, BCL2 family member): ExTRI2 (2 up, 0 down); PMID 31115499, 30157040
- MMP2 (matrix metallopeptidase 2): ExTRI2 (2 up, 0 down); PMID 26044596, 25318601
- MMP9 (matrix metallopeptidase 9): ExTRI2, GOA (7 up, 1 down); PMID 23959425, 24664993, 25636509, 25476480
- RAC1 (Rac family small GTPase 1): ExTRI2 (5 up, 0 down); PMID 12393632, 19861495, 12665586, 31515267
- RAP1A (RAP1A, member of RAS oncogene family): ExTRI2 (13 up, 0 down); PMID 10753869, 11866427, 9374471, 18809728, 9820532, 11167825, 11124936, 15982636 and 4 more
- RAP1GAP (RAP1 GTPase activating protein): ExTRI2; PMID 20190816
- RAPGEF1 (Rap guanine nucleotide exchange factor 1): ExTRI2 (4 up, 0 down); PMID 32041892, 10753869, 19074029, 32873726, 10657627, 22351125
- RIN1 (Ras and Rab interactor 1): ExTRI2; PMID 33768715
- SLC2A1 (solute carrier family 2 member 1): ExTRI2; PMID 33523562
- SLC7A5 (solute carrier family 7 member 5): ExTRI2; PMID 27846244
- SNAI1 (snail family transcriptional repressor 1): ExTRI2; PMID 25636509
- SPP1 (secreted phosphoprotein 1): ExTRI2; PMID 33768715
- SRC (SRC proto-oncogene, non-receptor tyrosine kinase): ExTRI2; PMID 27895735
- VIM (vimentin): ExTRI2; PMID 26044596
- WAS (WASP actin nucleation promoting factor): ExTRI2; PMID 12504004

Repressed targets (10):
- RUNX2 (RUNX family transcription factor 2): ExTRI2; PMID 34209812
- SMAD2 (SMAD family member 2): ExTRI2 (0 up, 2 down); PMID 23959425
- TNFSF11 (TNF superfamily member 11): ExTRI2; PMID 34209812
- BCL2 (BCL2 apoptosis regulator): ExTRI2 (1 up, 1 down); PMID 28123521, 33094104
- GSK3B (glycogen synthase kinase 3 beta): ExTRI2; PMID 33523562
- MAPK8 (mitogen-activated protein kinase 8): ExTRI2 (3 up, 1 down); PMID 9891069, 34273377
- LAIR1 (leukocyte associated immunoglobulin like receptor 1): ExTRI2; PMID 29581031
- BAX (BCL2 associated X, apoptosis regulator): ExTRI2 (0 up, 3 down); PMID 28123521, 25703803, 33094104
- FOXD1 (forkhead box D1): ExTRI2; PMID 28439006
- JUN (Jun proto-oncogene, AP-1 transcription factor subunit): ExTRI2; PMID 33094104

Targets with no sign in the literature, given a positive sign by the database's default rules (18):
- CSN2 (casein beta): ExTRI2; PMID 9845531, 11097834, 11167825
- MUC1 (mucin 1, cell surface associated): ExTRI2; PMID 18403635
- BCR (BCR activator of RhoGEF and GTPase): ExTRI2; PMID 9593259
- RELN (reelin): ExTRI2; PMID 17394141
- CBLB (Cbl proto-oncogene B): ExTRI2; PMID 10022120
- PXN (paxillin): ExTRI2; PMID 7493940, 14559814
- EPOR (erythropoietin receptor): ExTRI2; PMID 11443118
- LYN (LYN proto-oncogene, Src family tyrosine kinase): ExTRI2; PMID 28392847
- ABL1 (ABL proto-oncogene 1, non-receptor tyrosine kinase): ExTRI2; PMID 10928987
- PML (PML nuclear body scaffold): ExTRI2; PMID 11167825
- DCBLD2 (discoidin, CUB and LCCL domain containing 2): ExTRI2; PMID 23770091
- KLK2 (kallikrein related peptidase 2): ExTRI2; PMID 20688158
- RAP1B (RAP1B, member of RAS oncogene family): ExTRI2; PMID 27620165
- MIR200C (microRNA 200c): ExTRI2; PMID 29155146
- BCAR1 (BCAR1 scaffold protein, Cas family member): ExTRI2; PMID 23770091
- BCL2L1 (BCL2 like 1): ExTRI2; PMID 30157040
- MIR429 (microRNA 429): ExTRI2; PMID 32326970
- STAT5A (signal transducer and activator of transcription 5A): ExTRI2; PMID 11097834
